Organism: Homo sapiens
Source: CollecTRI2
Regulator class: candidate transcription cofactor
Content: signed links from curated resources and from text mining of abstracts (ExTRI2); counts in brackets are statements of an increase or a decrease

Activated targets (58):
- AK4 (adenylate kinase 4): ExTRI2 (2 up, 0 down); PMID 33898107
- AKT1 (AKT serine/threonine kinase 1): ExTRI2 (2 up, 0 down); PMID 33318149, 36242920, 33535306
- ATF4 (activating transcription factor 4): ExTRI2 (3 up, 0 down); PMID 29062139
- BAG5 (BAG cochaperone 5): ExTRI2 (3 up, 0 down); PMID 36151390
- BCL2L1 (BCL2 like 1): ExTRI2; PMID 31568920
- BIRC5 (baculoviral IAP repeat containing 5): ExTRI2; PMID 33931637
- CASP7 (caspase 7): ExTRI2 (2 up, 0 down); PMID 23470959
- CCL5 (C-C motif chemokine ligand 5): ExTRI2; PMID 18636090
- CCNA2 (cyclin A2): ExTRI2; PMID 17379183
- CCNB1 (cyclin B1): ExTRI2; PMID 31568920
- CCNE1 (cyclin E1): GOA; PMID 22492871
- CDH1 (cadherin 1): ExTRI2 (2 up, 0 down); PMID 23584477, 18264132, 26087195
- CDH2 (cadherin 2): ExTRI2; PMID 33535306
- CDKN1A (cyclin dependent kinase inhibitor 1A): ExTRI2 (9 up, 4 down); PMID 16818630, 31568920, 27179789, 21325288, 16301996, 25691776, 29203243
- CDKN3 (cyclin dependent kinase inhibitor 3): ExTRI2; PMID 16818630
- CHUK (component of inhibitor of nuclear factor kappa B kinase complex): ExTRI2 (2 up, 0 down); PMID 30341167, 25740981
- CSNK1E (casein kinase 1 epsilon): ExTRI2; PMID 29118923
- CTNNB1 (catenin beta 1): ExTRI2 (3 up, 0 down); PMID 26892600, 33535306
- ESR1 (estrogen receptor 1): ExTRI2 (2 up, 0 down); PMID 35121200
- GATA2 (GATA binding protein 2): ExTRI2; PMID 35752837
- GNB2 (G protein subunit beta 2): ExTRI2; PMID 30373933
- GSK3B (glycogen synthase kinase 3 beta): ExTRI2; PMID 33535306
- HFM1 (helicase for meiosis 1): ExTRI2; PMID 34771731
- IFNA1 (interferon alpha 1): ExTRI2 (2 up, 0 down); PMID 23478265, 27980081
- IFNB1 (interferon beta 1): ExTRI2 (24 up, 4 down); PMID 35273248, 25437271, 34158847, 19913487, 20127681, 18845156, 18636090, 24380861 and 9 more
- IKBKE (inhibitor of nuclear factor kappa B kinase subunit epsilon): ExTRI2; PMID 27980081
- IL18 (interleukin 18): ExTRI2; PMID 36907112
- IL1B (interleukin 1 beta): ExTRI2; PMID 36907112
- IRF3 (interferon regulatory factor 3): ExTRI2 (3 up, 0 down); PMID 25538732, 23478265, 35273248, 34158847
- KRAS (KRas proto-oncogene, GTPase): ExTRI2 (4 up, 0 down); PMID 27007150
- KTN1 (kinectin 1): ExTRI2; PMID 35811688
- MAP3K7 (mitogen-activated protein kinase kinase kinase 7): ExTRI2; PMID 30373933
- MAPK14 (mitogen-activated protein kinase 14): ExTRI2; PMID 30373933
- MAVS (mitochondrial antiviral signaling protein): ExTRI2 (2 up, 0 down); PMID 20127681, 23449408
- MDM2 (MDM2 proto-oncogene): ExTRI2; PMID 23584477
- MIR34A (microRNA 34a): ExTRI2 (2 up, 0 down); PMID 36597176, 27586307
- MMP1 (matrix metallopeptidase 1): ExTRI2; PMID 29383159
- MMP10 (matrix metallopeptidase 10): ExTRI2; PMID 29383159
- MMP2 (matrix metallopeptidase 2): ExTRI2; PMID 29383159
- MMP3 (matrix metallopeptidase 3): ExTRI2; PMID 29383159
- NEU3 (neuraminidase 3): ExTRI2 (2 up, 0 down); PMID 36821384
- NLRP3 (NLR family pyrin domain containing 3): ExTRI2 (4 up, 0 down); PMID 36907112, 36941678, 34054816
- PARP1 (poly(ADP-ribose) polymerase 1): ExTRI2; PMID 20955770
- PRKRA (protein activator of interferon induced protein kinase EIF2AK2): ExTRI2; PMID 26454002, 7164078
- RAB27A (RAB27A, member RAS oncogene family): ExTRI2 (2 up, 0 down); PMID 36303180
- RAC1 (Rac family small GTPase 1): ExTRI2 (2 up, 0 down); PMID 27656019, 28733330, 30373933
- RBBP6 (RB binding protein 6, ubiquitin ligase): ExTRI2; PMID 30373933
- SNAI1 (snail family transcriptional repressor 1): ExTRI2 (6 up, 1 down); PMID 21237216, 26087195, 33535306
- SQSTM1 (sequestosome 1): ExTRI2 (3 up, 0 down); PMID 33386519
- STAT1 (signal transducer and activator of transcription 1): ExTRI2 (2 up, 0 down); PMID 30373933, 36435219
- TCF4 (transcription factor 4): ExTRI2; PMID 26311743
- TGFB1 (transforming growth factor beta 1): ExTRI2; PMID 36821384
- TP53 (tumor protein p53): ExTRI2; PMID 28842590, 36971051, 23470959
- TYR (tyrosinase): ExTRI2 (2 up, 0 down); PMID 36296601
- VIM (vimentin): ExTRI2; PMID 33535306
- YY1 (YY1 transcription factor): ExTRI2 (3 up, 0 down); PMID 30563889
- ZC3H12A (zinc finger CCCH-type containing 12A): ExTRI2 (2 up, 0 down); PMID 25710910
- ZEB1 (zinc finger E-box binding homeobox 1): ExTRI2; PMID 27007150

Repressed targets (25):
- MIR126 (microRNA 126): ExTRI2; PMID 35412895
- KLF4 (KLF transcription factor 4): ExTRI2 (0 up, 2 down); PMID 29782654
- RAB5A (RAB5A, member RAS oncogene family): ExTRI2; PMID 37293175
- DDX3Y (DEAD-box helicase 3 Y-linked): ExTRI2 (0 up, 3 down); PMID 35815807, 37035206
- CCND1 (cyclin D1): ExTRI2 (2 up, 2 down); PMID 31568920, 16301996, 37845393, 29203243
- BAX (BCL2 associated X, apoptosis regulator): ExTRI2; PMID 31568920
- CD63 (CD63 molecule): ExTRI2; PMID 37293175
- RAB35 (RAB35, member RAS oncogene family): ExTRI2; PMID 37293175
- MCL1 (MCL1 apoptosis regulator, BCL2 family member): ExTRI2; PMID 21904380
- RELA (RELA proto-oncogene, NF-kB subunit): ExTRI2; PMID 27736973
- CDKN2B (cyclin dependent kinase inhibitor 2B): ExTRI2; PMID 27179789
- SPINK1 (serine peptidase inhibitor Kazal type 1): ExTRI2; PMID 32326089
- AR (androgen receptor): ExTRI2; PMID 33106406
- CASP3 (caspase 3): ExTRI2 (0 up, 2 down); PMID 18846110, 31568920
- RAB11A (RAB11A, member RAS oncogene family): ExTRI2; PMID 37293175
- TSG101 (tumor susceptibility 101): ExTRI2 (0 up, 2 down); PMID 37293175
- HNF4A (hepatocyte nuclear factor 4 alpha): ExTRI2; PMID 26892600, 22820256
- DNAH8 (dynein axonemal heavy chain 8): ExTRI2; PMID 31690062
- DNMT3A (DNA methyltransferase 3 alpha): ExTRI2; PMID 27344963, 33504840
- XIAP (X-linked inhibitor of apoptosis): ExTRI2; PMID 21904380
- MTTP (microsomal triglyceride transfer protein): ExTRI2 (3 up, 1 down); PMID 28128295
- CASP8 (caspase 8): ExTRI2; PMID 23470959
- PPARGC1A (PPARG coactivator 1 alpha): ExTRI2; PMID 23342071
- PDCD6IP (programmed cell death 6 interacting protein): ExTRI2; PMID 37293175
- SNAI2 (snail family transcriptional repressor 2): ExTRI2; PMID 23584477

Targets with no sign in the literature, given a positive sign by the database's default rules (13):
- CA9 (carbonic anhydrase 9): ExTRI2; PMID 23696831
- FSD1 (fibronectin type III and SPRY domain containing 1): ExTRI2; PMID 27586307
- AREG (amphiregulin): ExTRI2; PMID 34568799
- MIR145 (microRNA 145): ExTRI2; PMID 27586307
- NANOG (Nanog homeobox): ExTRI2; PMID 32781084
- WIF1 (Wnt inhibitory factor 1): ExTRI2; PMID 27400883
- MIR141 (microRNA 141): ExTRI2; PMID 27586307
- DDB2 (damage specific DNA binding protein 2): ExTRI2; PMID 30297359
- PAWR (pro-apoptotic WT1 regulator): ExTRI2; PMID 37024613
- PRKACA (protein kinase cAMP-activated catalytic subunit alpha): ExTRI2; PMID 27656019
- G3BP1 (G3BP stress granule assembly factor 1): ExTRI2; PMID 37634479
- XPA (XPA, DNA damage recognition and repair factor): ExTRI2; PMID 30297359
- TRPV4 (transient receptor potential cation channel subfamily V member 4): ExTRI2; PMID 29899501

Regulator: DDX3X (DEAD-box helicase 3 X-linked)
